microRNA: hsa-miR-103a-3p 
Species: Homo sapiens
Database: miRTarBase
Content: experimentally tested microRNA to target interactions; genes are those of the organism named

Repressed targets with strong evidence (1):
- AXIN2 (axin 2): Luciferase reporter assay, Western blotting, Immunofluorescence, qRT-PCR, Flow cytometry (site GUUUUUTUUCUAUGCUGCU); PMID 31650542
